Coenzyme A biosynthesis in Bacillus thuringiensis (strain Al Hakam)

Class: Cofactor biosynthesis

Sub-pathway: CoA from (R)-pantothenate
Step 1 of 5: Type III pantothenate kinase, gene coaX (BALH_0064), UniProt A0R8D8, EC 2.7.1.33
  (R)-pantothenate + ATP = (R)-4'-phosphopantothenate + ADP + H(+) [RHEA:16373]
  Cofactors: NH4(+), K(+)
  Location: Cytoplasm
  Evidence for the pathway: by sequence model
Step 4 of 5: Phosphopantetheine adenylyltransferase, gene coaD (BALH_3558), UniProt A0RHU9, EC 2.7.7.3
  (R)-4'-phosphopantetheine + ATP + H(+) = 3'-dephospho-CoA + diphosphate [RHEA:19801]
  Cofactors: Mg(2+)
  Location: Cytoplasm
  Evidence for the pathway: by sequence model
